acetyl-CoA/propionyl-CoA carboxylase
KEGG ortholog K15036
EC: 6.4.1.2, 6.4.1.3, 2.1.3.15

Reactions catalysed:
- ATP + Acetyl-CoA + HCO3- <=> ADP + Orthophosphate + Malonyl-CoA (R00742)
- ATP + Propanoyl-CoA + HCO3- <=> ADP + Orthophosphate + (S)-Methylmalonyl-CoA (R01859)
- Acetyl-CoA + Carboxybiotin-carboxyl-carrier protein <=> Malonyl-CoA + Holo-[carboxylase] (R04386)

Pathways:
- Valine, leucine and isoleucine degradation (map00280)
- Glyoxylate and dicarboxylate metabolism (map00630)
- Propanoate metabolism (map00640)
- Carbon fixation pathways in prokaryotes (map00720)
- Metabolic pathways (map01100)
- Biosynthesis of secondary metabolites (map01110)
- Microbial metabolism in diverse environments (map01120)
- Carbon metabolism (map01200)

Modules:
- Hydroxypropionate-hydroxybutylate cycle (M00375)
- Propanoyl-CoA metabolism, propanoyl-CoA => succinyl-CoA (M00741)

Functional classification:
- Enzymes > 2. Transferases > 2.1  Transferring one-carbon groups > 2.1.3  Carboxy- and carbamoyltransferases > 2.1.3.15  acetyl-CoA carboxytransferase
- Enzymes > 6. Ligases > 6.4  Forming carbon-carbon bonds > 6.4.1  Ligases that form carbon-carbon bonds (only sub-subclass identified to date) > 6.4.1.2  acetyl-CoA carboxylase
- Enzymes > 6. Ligases > 6.4  Forming carbon-carbon bonds > 6.4.1  Ligases that form carbon-carbon bonds (only sub-subclass identified to date) > 6.4.1.3  propionyl-CoA carboxylase

Cross-references:
- COG: COG4799
- GO: 0003989 0004658

References:
- Ramos-Vera WH et al. Identification of missing genes and enzymes for autotrophic carbon fixation in crenarchaeota. J Bacteriol 193:1201-11 (2011) doi:10.1128/JB.01156-10
- Chuakrut S et al. Characterization of a bifunctional archaeal acyl coenzyme A carboxylase. J Bacteriol 185:938-47 (2003) doi:10.1128/JB.185.3.938-947.2003
